Oncogenic and tumor suppressive activities of ETS proteins
Aberrant expression of ETS1 and ETS2 proteins in cancer. Elizabeth A. Fry, et al. Cancer Rep Rev. 2018;2(3):10.15761/CRR.1000151. PMC6027756, F2

Oncogenic and tumor suppressive activities of ETS proteins. Both mitogenic signals stemming from growth factors and stress signals stimulate the RAS-RAF-MEK-ERK pathway to activate the ETS transcription factors. ETS proteins show oncogenic or tumor suppressive activities by increased nuclear transport (, ), enhanced DNA binding of nuclear proteins (, ), recruitment of co-repressors (, ), and gene transactivation (, ) involved in cell proliferation, apoptosis, angiogenesis. Mutation of hTERT promoter created novel ETS binding sites, which contributes increased telomerase activity in cancer cells. Mutant p53 which is overexpressed in half of human cancer cells, bind to ETS2 to stabilize the protein and reveal its oncogenic activity.

Possible Homo sapiens genes, matched automatically to the figure's text: MAPK3, MAPK1, ETS1, MAP2K2, ETS2, MAP2K1, HRAS, BRAF, KRAS, NRAS, ARAF, RAF1
